Integrin Alpha v Beta 6 (AvB6) and Its Implications in Cancer Treatment
Integrin Alpha v Beta 6 (αvβ6) and Its Implications in Cancer Treatment. Ewa Brzozowska, et al. Int J Mol Sci. 2022 Oct;23(20):12346. PMC9603893, F3

Schematic representation of the role of integrin αvβ6 in cancer. Clathrin-dependent endocytosis of integrin αvβ6 activates ERK signalling cascade. Activated ERK results in phosphorylation of Ets-1 and NF-kB pathway. This results in transcription and translation of MMPs, Bcl-2, uPA, and IL-6. The activated Ets-1, upon localizing in the nucleus, results in integrin αvβ6 transcription and eventual recycling within the tumour environment. This results in a positive feedback look and promotes cancer tumour proliferation and disease progression (modified []). Reprinted/adapted with permission from Ref. []. 2022, Elsevier.

Automatic matches of the figure's words to Homo sapiens gene names (unchecked): RAC1, VTN, LAP
